tetradecanoate biosynthesis (mitochondria) (MetaCyc pathway; reactions matched in BKMS-react)

- oleoyl-[acyl-carrier-protein] hydrolase (EC 3.1.2.14) [Homo sapiens FASN, OLAH; Mus musculus Fasn, Olah; Saccharomyces cerevisiae S288C FAS1; Escherichia coli K-12 tesA; Arabidopsis thaliana FATA, FATA2]; dodecanoyl-[acyl-carrier-protein] hydrolase (EC 3.1.2.21): a dodecanoyl-[acyl-carrier protein] + H2O = an [acyl-carrier protein] + dodecanoate
   note: natural substrates
   ids: KEGG R04014; MetaCyc 3.1.2.21-RXN; SABIO-RK 3749; BRENDA BR2506,BS12699
-  (EC 4.2.1); 3-hydroxyacyl-[acyl-carrier-protein] dehydratase (EC 4.2.1.59) [Homo sapiens FASN, HTD2; Mus musculus Fasn; Saccharomyces cerevisiae S288C FAS1; Escherichia coli K-12 fabA, fabZ; Arabidopsis thaliana MTHD; Bacillus subtilis subsp. subtilis str. 168 fabZ];  (EC 2.3.1); fatty-acid synthase system (EC 2.3.1.85) [Homo sapiens FASN; Mus musculus Fasn]; fatty-acyl-CoA synthase system (EC 2.3.1.86) [Saccharomyces cerevisiae S288C FAS1, FAS2]: (3R)-3-hydroxyoctanoyl-[acyl-carrier protein] = (2E)-2-octenoyl-[acyl-carrier protein] + H2O
   note: natural substrates
   ids: KEGG R04537; MetaCyc 4.2.1.59-RXN; BRENDA BR437
- oleoyl-[acyl-carrier-protein] hydrolase (EC 3.1.2.14) [Homo sapiens FASN, OLAH; Mus musculus Fasn, Olah; Saccharomyces cerevisiae S288C FAS1; Escherichia coli K-12 tesA; Arabidopsis thaliana FATA, FATA2]; palmitoyl-CoA hydrolase (EC 3.1.2.2) [Homo sapiens ACOT11, ACOT13, ACOT1, ACOT2, ACOT4, ACOT8, ACOT9, BAAT, ACOT7, MBLAC2, PLA2G6, PPT1; Mus musculus Acot11, Acot13, Acot1, Acot2, Acot3, Acot5, Acot8, Acot9, Baat, Acot7, Mblac2, Pla2g6; Saccharomyces cerevisiae S288C TES1; Escherichia coli K-12 tesA; Arabidopsis thaliana ACH2]; dodecanoyl-[acyl-carrier-protein] hydrolase (EC 3.1.2.21): tetradecanoyl-[acyl-carrier protein] + H2O = [acyl-carrier protein] + tetradecanoate
   note: natural substrates
   ids: KEGG R08159; MetaCyc RXN-10727; SABIO-RK 15487; BRENDA BS12700
-  (EC 1.1.1); 3-oxoacyl-[acyl-carrier-protein] reductase (EC 1.1.1.100) [Homo sapiens CBR4, FASN; Mus musculus Cbr4, Fasn; Saccharomyces cerevisiae S288C OAR1, FAS2; Escherichia coli K-12 fabG; Arabidopsis thaliana At1g24360; Bacillus subtilis subsp. subtilis str. 168 fabG];  (EC 2.3.1); fatty-acid synthase system (EC 2.3.1.85) [Homo sapiens FASN; Mus musculus Fasn]; fatty-acyl-CoA synthase system (EC 2.3.1.86) [Saccharomyces cerevisiae S288C FAS1, FAS2]: acetoacetyl-[acyl-carrier protein] + NADPH = D-beta-hydroxybutyryl-[acyl-carrier protein] + NADP+
   note: natural substrates
   ids: KEGG R04533; MetaCyc RXN-9514; BRENDA BS186945
-  (EC 2.3.1); fatty-acid synthase system (EC 2.3.1.85) [Homo sapiens FASN; Mus musculus Fasn]; fatty-acyl-CoA synthase system (EC 2.3.1.86) [Saccharomyces cerevisiae S288C FAS1, FAS2];  (EC 4.2.1); 3-hydroxyacyl-[acyl-carrier-protein] dehydratase (EC 4.2.1.59) [Homo sapiens FASN, HTD2; Mus musculus Fasn; Saccharomyces cerevisiae S288C FAS1; Escherichia coli K-12 fabA, fabZ; Arabidopsis thaliana MTHD; Bacillus subtilis subsp. subtilis str. 168 fabZ]: (3R)-3-hydroxydecanoyl-[acyl-carrier protein] = 2-decenoyl-[acyl-carrier protein] + H2O
   note: This enzyme is different from EC 4.2.1.60, since the later is specific for C10 chain length, and is used in the synthesis of unsaturated fatty acids, while this enzyme accepts a broad substrate range and is used in the synthesis of saturated fatty acids.; natural substrates
   ids: KEGG R04535; MetaCyc RXN-9655; BRENDA BS2050
- fatty-acid synthase system (EC 2.3.1.85) [Homo sapiens FASN; Mus musculus Fasn]; fatty-acyl-CoA synthase system (EC 2.3.1.86) [Saccharomyces cerevisiae S288C FAS1, FAS2];  (EC 1.3.1); enoyl-[acyl-carrier-protein] reductase (NADPH, Si-specific) (EC 1.3.1.10); enoyl-[acyl-carrier-protein] reductase (NADPH) (EC 1.3.1.104) [Homo sapiens MECR; Mus musculus Mecr; Saccharomyces cerevisiae S288C ETR1; Arabidopsis thaliana At3g45770; Bacillus subtilis subsp. subtilis str. 168 fabL]; enoyl-[acyl-carrier-protein] reductase (NADPH, Re-specific) (EC 1.3.1.39) [Homo sapiens FASN; Mus musculus Fasn]: dodecenoyl-[Staphylococcus aureus acyl carrier protein] + NADPH + H+ = dodecanoyl-[Staphylococcus aureus acyl carrier protein] + NADP+
   note: natural substrates
   ids: KEGG R04725; MetaCyc RXN-9534; SABIO-RK 4381; BRENDA BS397090
-  (EC 1.1.1); 3-oxoacyl-[acyl-carrier-protein] reductase (EC 1.1.1.100) [Homo sapiens CBR4, FASN; Mus musculus Cbr4, Fasn; Saccharomyces cerevisiae S288C OAR1, FAS2; Escherichia coli K-12 fabG; Arabidopsis thaliana At1g24360; Bacillus subtilis subsp. subtilis str. 168 fabG];  (EC 2.3.1); fatty-acid synthase system (EC 2.3.1.85) [Homo sapiens FASN; Mus musculus Fasn]; fatty-acyl-CoA synthase system (EC 2.3.1.86) [Saccharomyces cerevisiae S288C FAS1, FAS2]: 3-oxodecanoyl-[acyl-carrier protein] + NADPH = (R)-3-hydroxydecanoyl-[acyl-carrier protein] + NADP+
   note: natural substrates
   ids: KEGG R04534; MetaCyc RXN-9528; BRENDA BS460621
-  (EC 2.3.1); fatty-acid synthase system (EC 2.3.1.85) [Homo sapiens FASN; Mus musculus Fasn]; fatty-acyl-CoA synthase system (EC 2.3.1.86) [Saccharomyces cerevisiae S288C FAS1, FAS2];  (EC 1.1.1); 3-oxoacyl-[acyl-carrier-protein] reductase (EC 1.1.1.100) [Homo sapiens CBR4, FASN; Mus musculus Cbr4, Fasn; Saccharomyces cerevisiae S288C OAR1, FAS2; Escherichia coli K-12 fabG; Arabidopsis thaliana At1g24360; Bacillus subtilis subsp. subtilis str. 168 fabG]: 3-oxooctanoyl-[acyl-carrier protein] + NADPH = (R)-3-hydroxyoctanoyl-[acyl-carrier protein] + NADP+
   note: natural substrates
   ids: KEGG R04536; MetaCyc RXN-9524; BRENDA BS460625
-  (EC 1.1.1); 3-oxoacyl-[acyl-carrier-protein] reductase (EC 1.1.1.100) [Homo sapiens CBR4, FASN; Mus musculus Cbr4, Fasn; Saccharomyces cerevisiae S288C OAR1, FAS2; Escherichia coli K-12 fabG; Arabidopsis thaliana At1g24360; Bacillus subtilis subsp. subtilis str. 168 fabG];  (EC 2.3.1); fatty-acid synthase system (EC 2.3.1.85) [Homo sapiens FASN; Mus musculus Fasn]; fatty-acyl-CoA synthase system (EC 2.3.1.86) [Saccharomyces cerevisiae S288C FAS1, FAS2]: 3-oxotetradecanoyl-[acyl-carrier protein] + NADPH = (R)-3-hydroxytetradecanoyl-[acyl-carrier protein] + NADP+
   note: natural substrates
   ids: KEGG R04566; MetaCyc RXN-9536; BRENDA BS460626
- fatty-acid synthase system (EC 2.3.1.85) [Homo sapiens FASN; Mus musculus Fasn]; fatty-acyl-CoA synthase system (EC 2.3.1.86) [Saccharomyces cerevisiae S288C FAS1, FAS2];  (EC 1.3.1); enoyl-[acyl-carrier-protein] reductase (NADPH, Si-specific) (EC 1.3.1.10); enoyl-[acyl-carrier-protein] reductase (NADPH) (EC 1.3.1.104) [Homo sapiens MECR; Mus musculus Mecr; Saccharomyces cerevisiae S288C ETR1; Arabidopsis thaliana At3g45770; Bacillus subtilis subsp. subtilis str. 168 fabL]; enoyl-[acyl-carrier-protein] reductase (NADPH, Re-specific) (EC 1.3.1.39) [Homo sapiens FASN; Mus musculus Fasn]; enoyl-[acyl-carrier-protein] reductase (NADH) (EC 1.3.1.9) [Saccharomyces cerevisiae S288C FAS1; Escherichia coli K-12 fabI; Arabidopsis thaliana MOD1; Bacillus subtilis subsp. subtilis str. 168 fabI]: crotonyl-[Staphylococcus aureus acyl carrier protein] + NADPH + H+ = butyryl-[Staphylococcus aureus acyl carrier protein] + NADP+
   note: natural substrates
   ids: KEGG R04430; MetaCyc RXN-9515; SABIO-RK 4117; BRENDA BS396792
-  (EC 4.2.1); 3-hydroxyacyl-[acyl-carrier-protein] dehydratase (EC 4.2.1.59) [Homo sapiens FASN, HTD2; Mus musculus Fasn; Saccharomyces cerevisiae S288C FAS1; Escherichia coli K-12 fabA, fabZ; Arabidopsis thaliana MTHD; Bacillus subtilis subsp. subtilis str. 168 fabZ];  (EC 2.3.1); fatty-acid synthase system (EC 2.3.1.85) [Homo sapiens FASN; Mus musculus Fasn]; fatty-acyl-CoA synthase system (EC 2.3.1.86) [Saccharomyces cerevisiae S288C FAS1, FAS2]: (3R)-3-Hydroxybutanoyl-[acyl-carrier protein] <=> But-2-enoyl-[acyl-carrier protein] + H2O
   note: natural substrates
   ids: KEGG R04428; MetaCyc 4.2.1.58-RXN
- fatty-acid synthase system (EC 2.3.1.85) [Homo sapiens FASN; Mus musculus Fasn]; fatty-acyl-CoA synthase system (EC 2.3.1.86) [Saccharomyces cerevisiae S288C FAS1, FAS2];  (EC 1.3.1); enoyl-[acyl-carrier-protein] reductase (NADPH, Si-specific) (EC 1.3.1.10); enoyl-[acyl-carrier-protein] reductase (NADPH) (EC 1.3.1.104) [Homo sapiens MECR; Mus musculus Mecr; Saccharomyces cerevisiae S288C ETR1; Arabidopsis thaliana At3g45770; Bacillus subtilis subsp. subtilis str. 168 fabL]; enoyl-[acyl-carrier-protein] reductase (NADPH, Re-specific) (EC 1.3.1.39) [Homo sapiens FASN; Mus musculus Fasn]: Hexanoyl-[acp] + NADP+ <=> trans-Hex-2-enoyl-[acp] + NADPH + H+
   note: natural substrates
   ids: KEGG R04956; MetaCyc RXN-9521
- beta-ketoacyl-[acyl-carrier-protein] synthase I (EC 2.3.1.41) [Homo sapiens FASN, OXSM; Mus musculus Fasn, Oxsm; Saccharomyces cerevisiae S288C CEM1, FAS2; Escherichia coli K-12 fabB; Arabidopsis thaliana KAS1, KAS2, KAS]: hexanoyl-[acp] + malonyl-CoA + H+ = 3-oxooctanoyl-[acp] + CO2 + coenzyme A
   note: natural substrates
   ids: MetaCyc RXN-9650
-  (EC 1.3.1); enoyl-[acyl-carrier-protein] reductase (NADPH, Si-specific) (EC 1.3.1.10); enoyl-[acyl-carrier-protein] reductase (NADPH) (EC 1.3.1.104) [Homo sapiens MECR; Mus musculus Mecr; Saccharomyces cerevisiae S288C ETR1; Arabidopsis thaliana At3g45770; Bacillus subtilis subsp. subtilis str. 168 fabL]; enoyl-[acyl-carrier-protein] reductase (NADPH, Re-specific) (EC 1.3.1.39) [Homo sapiens FASN; Mus musculus Fasn]; fatty-acid synthase system (EC 2.3.1.85) [Homo sapiens FASN; Mus musculus Fasn]; fatty-acyl-CoA synthase system (EC 2.3.1.86) [Saccharomyces cerevisiae S288C FAS1, FAS2]: Octanoyl-[acp] + NADP+ <=> trans-Oct-2-enoyl-[acp] + NADPH + H+
   note: natural substrates
   ids: KEGG R04959; MetaCyc RXN-9526
- beta-ketoacyl-[acyl-carrier-protein] synthase I (EC 2.3.1.41) [Homo sapiens FASN, OXSM; Mus musculus Fasn, Oxsm; Saccharomyces cerevisiae S288C CEM1, FAS2; Escherichia coli K-12 fabB; Arabidopsis thaliana KAS1, KAS2, KAS]: octanoyl-[acp] + malonyl-CoA + H+ = 3-oxodecanoyl-[acp] + CO2 + coenzyme A
   note: natural substrates
   ids: MetaCyc RXN-9651
-  (EC 2.3.1); fatty-acid synthase system (EC 2.3.1.85) [Homo sapiens FASN; Mus musculus Fasn]; fatty-acyl-CoA synthase system (EC 2.3.1.86) [Saccharomyces cerevisiae S288C FAS1, FAS2];  (EC 4.2.1); 3-hydroxyacyl-[acyl-carrier-protein] dehydratase (EC 4.2.1.59) [Homo sapiens FASN, HTD2; Mus musculus Fasn; Saccharomyces cerevisiae S288C FAS1; Escherichia coli K-12 fabA, fabZ; Arabidopsis thaliana MTHD; Bacillus subtilis subsp. subtilis str. 168 fabZ]: (3R)-3-Hydroxytetradecanoyl-[acyl-carrier protein] <=> trans-Tetradec-2-enoyl-[acp] + H2O
   note: natural substrates
   ids: KEGG R04568; MetaCyc RXN-9537
- fatty-acid synthase system (EC 2.3.1.85) [Homo sapiens FASN; Mus musculus Fasn]; fatty-acyl-CoA synthase system (EC 2.3.1.86) [Saccharomyces cerevisiae S288C FAS1, FAS2];  (EC 1.3.1); enoyl-[acyl-carrier-protein] reductase (NADPH, Si-specific) (EC 1.3.1.10); enoyl-[acyl-carrier-protein] reductase (NADPH) (EC 1.3.1.104) [Homo sapiens MECR; Mus musculus Mecr; Saccharomyces cerevisiae S288C ETR1; Arabidopsis thaliana At3g45770; Bacillus subtilis subsp. subtilis str. 168 fabL]; enoyl-[acyl-carrier-protein] reductase (NADPH, Re-specific) (EC 1.3.1.39) [Homo sapiens FASN; Mus musculus Fasn]: Tetradecanoyl-[acp] + NADP+ <=> trans-Tetradec-2-enoyl-[acp] + NADPH + H+
   note: natural substrates
   ids: KEGG R04967; MetaCyc RXN-9538
- 3-oxoacyl-[acyl-carrier-protein] reductase (EC 1.1.1.100) [Homo sapiens CBR4, FASN; Mus musculus Cbr4, Fasn; Saccharomyces cerevisiae S288C OAR1, FAS2; Escherichia coli K-12 fabG; Arabidopsis thaliana At1g24360; Bacillus subtilis subsp. subtilis str. 168 fabG]: (3R)-3-hydroxyhexanoyl-[acp] + NADP+ = 3-oxohexanoyl-[acp] + NADPH + H+
   note: natural substrates
   ids: MetaCyc RXN-9518
- 3-hydroxyacyl-[acyl-carrier-protein] dehydratase (EC 4.2.1.59) [Homo sapiens FASN, HTD2; Mus musculus Fasn; Saccharomyces cerevisiae S288C FAS1; Escherichia coli K-12 fabA, fabZ; Arabidopsis thaliana MTHD; Bacillus subtilis subsp. subtilis str. 168 fabZ]: (3R)-3-hydroxyhexanoyl-[acp] = (2E)-hex-2-enoyl-[acp] + H2O
   note: natural substrates
   ids: MetaCyc RXN-9520
- 3-oxoacyl-[acyl-carrier-protein] reductase (EC 1.1.1.100) [Homo sapiens CBR4, FASN; Mus musculus Cbr4, Fasn; Saccharomyces cerevisiae S288C OAR1, FAS2; Escherichia coli K-12 fabG; Arabidopsis thaliana At1g24360; Bacillus subtilis subsp. subtilis str. 168 fabG]: (3R)-3-hydroxydodecanoyl-[acp] + NADP+ = 3-oxododecanoyl-[acp] + NADPH + H+
   note: natural substrates
   ids: MetaCyc RXN-9532
- 3-hydroxyacyl-[acyl-carrier-protein] dehydratase (EC 4.2.1.59) [Homo sapiens FASN, HTD2; Mus musculus Fasn; Saccharomyces cerevisiae S288C FAS1; Escherichia coli K-12 fabA, fabZ; Arabidopsis thaliana MTHD; Bacillus subtilis subsp. subtilis str. 168 fabZ]: (3R)-3-hydroxydodecanoyl-[acp] = (2E)-dodec-2-enoyl-[acp] + H2O
   note: natural substrates
   ids: MetaCyc RXN-9533
- beta-ketoacyl-[acyl-carrier-protein] synthase I (EC 2.3.1.41) [Homo sapiens FASN, OXSM; Mus musculus Fasn, Oxsm; Saccharomyces cerevisiae S288C CEM1, FAS2; Escherichia coli K-12 fabB; Arabidopsis thaliana KAS1, KAS2, KAS]: butanoyl-[acp] + malonyl-CoA + H+ = 3-oxohexanoyl-[acp] + CO2 + coenzyme A
   note: natural substrates
   ids: MetaCyc RXN-9648
- beta-ketoacyl-[acyl-carrier-protein] synthase I (EC 2.3.1.41) [Homo sapiens FASN, OXSM; Mus musculus Fasn, Oxsm; Saccharomyces cerevisiae S288C CEM1, FAS2; Escherichia coli K-12 fabB; Arabidopsis thaliana KAS1, KAS2, KAS]: decanoyl-[acp] + malonyl-CoA + H+ = 3-oxododecanoyl-[acp] + CO2 + coenzyme A
   note: natural substrates
   ids: MetaCyc RXN-9652
- beta-ketoacyl-[acyl-carrier-protein] synthase I (EC 2.3.1.41) [Homo sapiens FASN, OXSM; Mus musculus Fasn, Oxsm; Saccharomyces cerevisiae S288C CEM1, FAS2; Escherichia coli K-12 fabB; Arabidopsis thaliana KAS1, KAS2, KAS]: dodecanoyl-[acp] + malonyl-CoA + H+ = 3-oxotetradecanoyl-[acp] + CO2 + coenzyme A
   note: natural substrates
   ids: MetaCyc RXN-9653
-  (EC 1.3.1); enoyl-[acyl-carrier-protein] reductase (NADPH, Si-specific) (EC 1.3.1.10); enoyl-[acyl-carrier-protein] reductase (NADPH) (EC 1.3.1.104) [Homo sapiens MECR; Mus musculus Mecr; Saccharomyces cerevisiae S288C ETR1; Arabidopsis thaliana At3g45770; Bacillus subtilis subsp. subtilis str. 168 fabL]; enoyl-[acyl-carrier-protein] reductase (NADPH, Re-specific) (EC 1.3.1.39) [Homo sapiens FASN; Mus musculus Fasn]; fatty-acid synthase system (EC 2.3.1.85) [Homo sapiens FASN; Mus musculus Fasn]; fatty-acyl-CoA synthase system (EC 2.3.1.86) [Saccharomyces cerevisiae S288C FAS1, FAS2]: 2-decenoyl-[acyl-carrier protein] + NADPH = decanoyl-[acyl-carrier protein] + NADP+
   note: natural substrates
   ids: KEGG R04962; MetaCyc RXN-9530; BRENDA BS258333
Gene names in square brackets are Swiss-Prot proteins with that EC number.